A KEGG ortholog group

[Diseases]
Syndromic neurodevelopmental disorder (H02459)

[Functional classification]
KEGG Orthology (KO) > Brite Hierarchies > Protein families: genetic information processing > Proteasome
Proteasome > Eukaryotic proteasome > Proteasome interacting proteins (PIPs) > Other PIPs

This ortholog is JNK1/MAPK8-associated membrane protein.
KEGG ortholog K28966
Symbol: JKAMP

[Genes in model organisms]
Homo sapiens (human): JKAMP
Mus musculus (house mouse): Jkamp, Jkampl
Drosophila melanogaster (fruit fly): CG2126
Caenorhabditis elegans (nematode): jamp-1
Rattus norvegicus (rat): Jkamp, Jkampl
Danio rerio (zebrafish): jkamp

[References]
Kadoya T et al. JAMP, a Jun N-terminal kinase 1 (JNK1)-associated membrane protein, regulates duration of JNK activity. Mol Cell Biol 25:8619-30 (2005) PMID:16166642
